Pathway figure: Germline Nf1 gene mutation independently determines astrocyte and microglia dysfunction relative to optic glioma formation and growth
Paper: NF1 germline mutation differentially dictates optic glioma formation and growth in neurofibromatosis-1. Joseph A. Toonen, et al. Hum Mol Genet. 2016 May 1;25(9):1703-1713. PMC4986327, Figure 6

Caption: The germline Nf1 gene mutation independently determines astrocyte and microglia dysfunction relative to optic glioma formation and growth. Proposed model of the cell-autonomous (astrocytes) and non-cell-autonomous (microglia) effects of the germline Nf1 gene mutation on murine optic glioma growth. In microglia, the germline Nf1 gene mutation differentially impacts on JNK activation and Ccl5 expression, which results in varying levels of chemokine (Ccl5)-mediated AktThr308 activation in neoplastic astrocytes to increase optic glioma growth in vivo. Similarly, the germline Nf1 gene mutation differentially determines neurofibromin-regulated downstream signaling pathway activation and glial cell proliferation, leading to differing levels of cell-intrinsic astrocyte growth in the tumor.
